RHEA:46608: non-specific serine/threonine protein kinase (part 1 of 10)

Enzyme classification: EC 2.7.11.1, non-specific serine/threonine protein kinase; EC 2.7.11.11, cAMP-dependent protein kinase; EC 2.7.11.12, cGMP-dependent protein kinase; EC 2.7.11.13, protein kinase C; EC 2.7.11.17, calcium/calmodulin-dependent protein kinase; EC 2.7.11.21, polo kinase; EC 2.7.11.22, cyclin-dependent kinase; EC 2.7.11.24, mitogen-activated protein kinase; EC 2.7.11.25, mitogen-activated protein kinase kinase kinase; EC 2.7.11.34, NEK6-subfamily protein kinase; EC 2.7.11.35, CRIK-subfamily protein kinase; EC 2.7.11.36, MASTL-subfamily protein kinase; EC 2.7.11.37, MAST-subfamily kinase; EC 2.7.11.38, NEK9 subfamily protein kinase; EC 2.7.11.39, ROCK-subfamily protein kinase; EC 2.7.12.1, dual-specificity kinase; EC 2.7.12.2, mitogen-activated protein kinase kinase
Equation: L-threonyl-[protein] + ATP = O-phospho-L-threonyl-[protein] + ADP + H(+)
Left side:
- L-threonyl-[protein]: GENERIC:11060; reactive part L-threonine residue (CHEBI:30013)
- ATP [ATP(4−)]: CHEBI:30616; formula C10H12N5O13P3, charge -4; SMILES Nc1ncnc2c1ncn2[C@@H]1O[C@H](COP(=O)([O-])OP(=O)([O-])OP(=O)([O-])[O-])[C@@H](O)[C@H]1O
Right side:
- O-phospho-L-threonyl-[protein]: GENERIC:11605; reactive part O-phospho-L-threonine residue (CHEBI:61977)
- ADP [ADP(3−)]: CHEBI:456216; formula C10H12N5O10P2, charge -3; SMILES Nc1ncnc2c1ncn2[C@@H]1O[C@H](COP(=O)([O-])OP(=O)([O-])[O-])[C@@H](O)[C@H]1O
- H(+) [hydron]: CHEBI:15378; formula H, charge 1; SMILES [H+]
Reaction SMILES (left to right): *N[C@H](C(*)=O)[C@@H](C)O.NC1=NC=NC2=C1N=CN2[C@@H]1O[C@H](COP(=O)([O-])OP(=O)([O-])OP(=O)([O-])[O-])[C@@H](O)[C@H]1O>>*N[C@H](C(*)=O)[C@@H](C)OP(=O)([O-])[O-].NC1=NC=NC2=C1N=CN2[C@@H]1O[C@H](COP(=O)([O-])OP(=O)([O-])[O-])[C@@H](O)[C@H]1O.[H+]
Status: approved, chemically balanced.
Cross-references: EcoCyc PROTEIN-KINASE-RXN; MetaCyc PROTEIN-KINASE-RXN; KEGG R00162
General form of 4 reaction(s):
- L-threonyl-[myosin light chain] + ATP = O-phospho-L-threonyl-[myosin light chain] + ADP + H(+) (RHEA:53900)
- L-threonyl-[tau protein] + ATP = O-phospho-L-threonyl-[tau protein] + ADP + H(+) (RHEA:53904)
- L-threonyl-[Fas-activated protein] + ATP = O-phospho-L-threonyl-[Fas-activated protein] + ADP + H(+) (RHEA:53920)
- L-threonyl-[rhodopsin] + ATP = O-phospho-L-threonyl-[rhodopsin] + ADP + H(+) (RHEA:56552)

Enzymes curated in Swiss-Prot (3736 proteins, 454 organisms):
